leinamycin biosynthesis (MetaCyc pathway; reactions matched in BKMS-react)

- D-alanine-[D-alanyl-carrier protein] ligase (EC 6.2.1.54) [Bacillus subtilis subsp. subtilis str. 168 dltA]: ATP + D-alanine + holo-[D-alanyl-carrier protein] = AMP + diphosphate + D-alanyl-[D-alanyl-carrier protein]
   note: natural substrates, protein
   ids: MetaCyc RXN-18014; BRENDA BR52380
- L-cysteine-[L-cysteinyl-carrier protein] ligase (EC 6.2.1.69): ATP + L-cysteine + holo-[L-cysteinyl-carrier protein] = AMP + diphosphate + L-cysteinyl-[L-cysteinyl-carrier protein]
   note: natural substrates, protein
   ids: MetaCyc RXN-19464; BRENDA BR53311
-  (EC 1.14.15): leinamycin E + dioxygen + reduced ferredoxin [iron-sulfur] cluster + H+ = leinamycin Z2 + H2O + oxidized ferredoxin [iron-sulfur] cluster
   note: natural substrates, generic, protein
   ids: MetaCyc RXN-22917
-  (EC 1.14.15): 4'-deshydroxyleinamycin + dioxygen + reduced ferredoxin [iron-sulfur] cluster + H+ = leinamycin + H2O + oxidized ferredoxin [iron-sulfur] cluster
   note: natural substrates, generic, protein
   ids: MetaCyc RXN-22918
- no enzyme assigned: leinamycin Z2 + oxidized electron carrier + H+ = 4'-deshydroxyleinamycin + reduced two electron carrier
   note: natural substrates, generic
   ids: MetaCyc RXN-22919
-  (EC 2.3.1): holo acp domain within a [polyketide synthase] + D-alanyl-[D-alanyl carrier protein] + L-cysteinyl-[L-cysteinyl-carrier protein] + S-adenosyl-L-methionine-[ S-adenosyl-L-methionyl-carrier protein] + malonyl-CoA + NADPH + H+ = leinamycin biosynthesis intermediate 1 + coenzyme A + CO2 + S-adenosyl-L-homocysteine + H2O + NADP+ + [peptidyl-carrier protein] group
   note: natural substrates, generic, polymer, protein
   ids: MetaCyc RXN-22921
-  (EC 6.2.1.M38): ATP + S-adenosyl-L-methionine + holo-[S-adenosyl-L-methionyl-carrier protein] = AMP + diphosphate + S-adenosyl-L-methionine-[ S-adenosyl-L-methionyl-carrier protein]
   note: natural substrates, protein
   ids: MetaCyc RXN-22923
- no enzyme assigned: (R)-methylmalonyl-CoA + soluble holo-[acyl-carrier protein] + H+ = propanoyl-[acp] + CO2 + coenzyme A
   note: natural substrates, generic, protein
   ids: MetaCyc RXN-22924
- no enzyme assigned: S-sulfanyl-L-cysteine + leinamycin biosynthesis intermediate 3 = leinamycin biosynthesis intermediate 4
   note: natural substrates, generic
   ids: MetaCyc RXN-22926
- no enzyme assigned: propanoyl-[acp] + leinamycin biosynthesis intermediate 1 + H2O = leinamycin biosynthesis intermediate 2 + soluble holo-[acyl-carrier protein] + H+
   note: natural substrates, generic, protein
   ids: MetaCyc RXN-22925
-  (EC 4.4.1): leinamycin biosynthesis intermediate 4 + H2O = leinamycin biosynthesis intermediate 5 + pyruvate + ammonium
   note: natural substrates, generic
   ids: MetaCyc RXN-22927
- no enzyme assigned: leinamycin biosynthesis intermediate 2 = leinamycin biosynthesis intermediate 3 + H2O
   note: natural substrates, generic
   ids: MetaCyc RXN-22928
- no enzyme assigned: leinamycin biosynthesis intermediate 5 = leinamycin E + holo acp domain within a [polyketide synthase]
   note: natural substrates, generic, polymer, protein
   ids: MetaCyc RXN-22916
Gene names in square brackets are Swiss-Prot proteins with that EC number.